Diagram on chromosomal engineering for mevalonate production
Engineering of a Highly Efficient Escherichia coli Strain for Mevalonate Fermentation through Chromosomal Integration. Jilong Wang, et al. Appl Environ Microbiol. 2016 Dec 15;82(24):7176-7184. PMC5118928, F1

Diagram on chromosomal engineering for mevalonate production. Relevant metabolic reactions include glycolysis pathway, mevalonate pathway, and TCA cycle. Red line indicates that ATP inhibits glycolysis, while the green arrow represents that the ATP-limiting condition stimulates glycolysis. The red X represents deletion of the sucA gene, and the black Xs represent homologous recombination of pathway genes. Pi, inorganic phosphate; G6P, glucose 6-phosphate; F6P, fructose 6-phosphate; DHAP, dihydroxyacetone phosphate; G3P, glyceraldehyde 3-phosphate; 3PG, 3-phosphoglyceric acid; PEP, phosphoenolpyruvic acid; PYR, pyruvate.
